# RIPK3
Organism: Homo sapiens
Modification: phosphorylation
Protein name: Receptor-interacting serine/threonine-protein kinase 3

Substrates and sites (the sources may list a subunit or partner of the modifying enzyme):
DAXX: Ser668 [PhosphoSite]
DLD: Thr135 [PhosphoSite, SIGNOR; PMID 29358703]
MLKL: Thr357 [PhosphoSite, REACH, RLIMS-P, SIGNOR, Sparser; PMID 22265413, 24012422, 24434512, 24703947, 25493335, 26184911, 26866270, 27941671, 27959630, 28126382, 29066276, 29484439, 29598451, 30050058, 30140326, 30541583, 31164887, 31285421, 31766571, 32457484, 33392484, 34811356]; Ser358 [PhosphoSite, REACH, RLIMS-P, SIGNOR, Sparser; PMID 24012422, 24434512, 24901049, 25493335, 26024392, 26184911, 26967968, 27826146, 27832137, 27941671, 27959630, 28126382, 28807105, 29026104, 29066276, 29484439, 29598451, 30050058, 30140326, 30541583, 31164887, 31766571, 31779177, 32457484, 32522477, 33392484, 33503908, 34811356]; Ser360 [SIGNOR; PMID 24012422]
RIPK3: Thr182 [PhosphoSite, SIGNOR; PMID 29883609]; Ser227 [PhosphoSite, RLIMS-P; PMID 27383048]
TRIM28: Ser473 [PhosphoSite, REACH, SIGNOR; PMID 34419074]